MNXR108956: 2-(methylthio)ethanesulfonate:N-(7-thioheptanoyl)-3-O-phosphothreonine S-(2-sulfoethyl)thiotransferase

Reaction: coenzyme M-coenzyme B heterodisulfide + methane = methyl-coenzyme M + coenzyme B
Mass and charge balanced.
Compounds:
- coenzyme M-coenzyme B heterodisulfide (MNXM1145; chebi:58411), C13H22NO10PS3, charge -4, SMILES C[C@@H](OP(=O)([O-])[O-])[C@H](NC(=O)CCCCCCSSCCS(=O)(=O)[O-])C(=O)[O-]
- methane (MNXM739586; chebi:16183), CH4, charge 0, SMILES [H]C([H])([H])[H]
- methyl-coenzyme M (MNXM671; chebi:58286), C3H7O3S2, charge -1, SMILES CSCCS(=O)(=O)[O-]
- coenzyme B (MNXM921; chebi:58596), C11H19NO7PS, charge -3, SMILES C[C@@H](OP(=O)([O-])[O-])[C@H](NC(=O)CCCCCCS)C(=O)[O-]
EC numbers: 2.8.4.1 (coenzyme-B sulfoethylthiotransferase)

The same reaction in each source database:
- KEGG R04541 (2-(methylthio)ethanesulfonate:N-(7-thioheptanoyl)-3-O-phosphothreonine S-(2-sulfoethyl)thiotransferase): Coenzyme B + 2-(Methylthio)ethanesulfonate <=> Coenzyme M 7-mercaptoheptanoylthreonine-phosphate heterodisulfide + Methane
- MetaCyc METHYL-COM-HTP-RXN: methyl-CoM + coenzyme B <=> CoB-CoM heterodisulfide + methane
- Rhea 12532: coenzyme B + methyl-coenzyme M = coenzyme M-coenzyme B heterodisulfide + methane
- ModelSEED rxn03127 (2-(Methylthio)ethanesulfonate:N-(7-thioheptanoyl)-3-O-phosphothreonine S-(2-sulfoethyl)thiotransferase; 2-(Methylthio)ethanesulfonate:N-(7-thioheptanoyl)-3-O-; 2-(methylthio)ethanesulfonate:N-(7-thioheptanoyl)-3-O-phosphothreonine S-(2-sulfoethyl)thiotransferase; R04541; coenzyme-B sulfoethylthiotransferase; methyl coenzyme M reductase; methyl-CoM reductase; methyl-CoM:CoB S-(2-sulfoethyl)thiotransferase; phosphothreonine S-(2-sulfoethyl)thiotransferase): Methyl CoM + HTP = Methane + CoM-S-S-CoB
